benzyl cinnamate
organism not stated, Comparative Toxicogenomics Database, MeSH C526327

Benzyl cinnamate results in decreased susceptibility to protein:
- TNF (PMID 22023385)
